Organism: Homo sapiens
Source: CORUM
Cell line: HeLa cells; HEK 293 cells
Purification: coimmunoprecipitation; far western blotting; molecular sieving; fluorescence microscopy
Reference: PMID 11382755

Subunits (3):
- STX7 (syntaxin 7): Syntaxin-7
- VPS11 (VPS11 core subunit of CORVET and HOPS complexes): Vacuolar protein sorting-associated protein 11 homolog
- VPS18 (VPS18 core subunit of CORVET and HOPS complexes): Vacuolar protein sorting-associated protein 18 homolog

Complex: Class C VPS complex (STX7, VPS11, VPS18)
Mammalian Class C Vps proteins are predominantly associated with late endosomes/lysosomes and mediate vesicle trafficking steps in the endosome/lysosome pathway. They exist as a hetero-oligomeric complex primarily associated with late endosomes/lysosomes and that the complex interacts with syntaxin-7, suggesting that it has a role in SNARE complex assembly.
Functions: lysosome; endosome; late endosome; vacuole; vesicle-mediated transport
